MUC6: pathway-derived functional interactions
Reactome functional interaction network. Organism: Homo sapiens.

- MUC6 is acted on by [catalysis] A4GNT, B3GNT2, B3GNT3, B3GNT4, B3GNT5, B3GNT6, B3GNT7, B3GNT8, B4GALT5, C1GALT1, C1GALT1C1, CHST4, GALNT1, GALNT10, GALNT11, GALNT12, GALNT13, GALNT14, GALNT15, GALNT2, GALNT3, GALNT4, GALNT5, GALNT6, GALNT7, GALNT8, GALNT9, GCNT1, GCNT3, GCNT4, ST3GAL1, ST3GAL2, ST3GAL3, ST3GAL4, ST6GAL1, ST6GALNAC2, ST6GALNAC4.
- MUC6 is functionally linked, without direction, to [same complex, shared input] CLEC10A.